# PdxR - Alcaligenaceae

Organism: Alcaligenaceae
Source: RegPrecise 3
Regulator type: Transcription factor
Genomes: Bordetella bronchiseptica RB50 (2 genes); Bordetella avium 197N (1 genes)
Most common sites: AAGTGGTCTG-(13)-ATGTGGCATG-(6)-CCTGCCACAT, AATTGGCCGG-(13)-AAATGGATGG-(6)-CAGTCCATTT

Regulated gene orthologs, most conserved first:
- PF03594 (Putative pyridoxine transport protein): 2 of 2 genomes (BB0709, BAV1501)
- glyA (Serine hydroxymethyltransferase (EC 2.1.2.1)): 1 of 2 genomes (BB0708)

Biological process: Pyridoxine/pyridoxal homeostasis
Regulator family: GntR/MocR
